Pathway figure: Mechanism of action of NCOA4-mediated ferritinophagy-induced ferroptosis promoting endothelial injure
Paper: NCOA4 linked to endothelial cell ferritinophagy and ferroptosis:a key regulator aggravate aortic endothelial inflammation and atherosclerosis. Li Zhu, et al. Redox Biol. 2025 Feb;79(NA). PMC11729014, F13
Candidate Homo sapiens genes, from OCR of the figure and alias matching: MICE, APOE, VCAM1, CGAS, NCOA4

Caption: Schematic representation of the mechanism of action of NCOA4-mediated ferritinophagy-induced ferroptosis promoting endothelial injure. NCOA4-mediated ferritinophagy-induced ferroptosis is a key mechanism promoting endothelial injury. The key upstream regulator of NCOA4 expression is associated with cGAS-STING, which is a downstream signaling pathway activated by the LOX-1 receptor
